Reaction: 5'-L-Isoleucyl-floxuridine + H2O = floxuridine + L-isoleucine
Not balanced or not checked.
Compounds:
- 5'-L-Isoleucyl-floxuridine (MNXM166501; sabiorkM:27713)
- H2O (WATER; mnx:WATER), H2O, charge 0, SMILES [H]O[H]
- floxuridine (MNXM6122; chebi:60761), C9H11FN2O5, charge 0, SMILES O=C1NC(=O)N([C@H]2C[C@H](O)[C@@H](CO)O2)C=C1F
- L-isoleucine (MNXM728337; chebi:58045), C6H13NO2, charge 0, SMILES CC[C@H](C)[C@H]([NH3+])C(=O)[O-]

The same reaction in each source database:
- SABIO-RK: H2O + 5'-L-Isoleucyl-floxuridine = L-Isoleucine + 5-Fluorodeoxyuridine

Names: carboxylesterase
EC numbers: 3.1.1.1 (carboxylesterase)
Source identifiers: SABIO-RK 12423
MetaNetX MNXR131313
